Organism: Saccharomyces cerevisiae S288C
Source: Gene Ontology annotations (SGD)

Repressed targets (1):
- SNF1 (S000002885), AMP-activated serine/threonine-protein kinase catalytic subunit SNF1: target of SUMO transferase activity, mutant phenotype, PMID 24108357; target of protein serine/threonine kinase inhibitor activity, mutant phenotype, PMID 24108357

Targets with no stated sign (2):
- YKU70 (S000004897), ATP-dependent DNA helicase YKU70: target of SUMO transferase activity, direct assay, PMID 15738391; target of SUMO transferase activity, mutant phenotype, PMID 15738391
- SMC5 (S000005394), DNA repair ATPase SMC5: target of SUMO transferase activity, direct assay, PMID 15738391; target of SUMO transferase activity, mutant phenotype, PMID 15738391

Protein: MMS21
Regulator gene: S000000745, SUMO ligase MMS21
